6-pyruvoyl tetrahydrobiopterin synthase (gene PTS, UniProt Q03393, HMDBP00435, locus 11q22.3); also called PTP synthase, PTPS

Organism: Homo sapiens
EC: 4.2.3.12
General function: Involved in 6-pyruvoyltetrahydropterin synthase activity
Specific function: Involved in the biosynthesis of tetrahydrobiopterin, an essential cofactor of aromatic amino acid hydroxylases. Catalyzes the transformation of 7,8-dihydroneopterin triphosphate into 6-pyruvoyl tetrahydropterin.
Domains: PTPS (PF01242)

Reactions:
reaction R04286 (experimental data)
reaction R09959 (experimental data)

Associated metabolites:
Dihydroneopterin triphosphate; Dyspropterin; Tetrahydrobiopterin; 7,8-Dihydroneopterin; 2-Amino-4-oxo-6-(1',2'-dioxoprolyl)-7,8-dihydroxypteridine; Triphosphate; Water; 6-Carboxy-5,6,7,8-tetrahydropterin; Acetaldehyde; tetrahydropterin

Pathways:
Dopa-responsive dystonia (SMP00486); Folate biosynthesis (map00790); Hyperphenylalaniemia due to guanosine triphosphate cyclohydrolase deficiency (SMP00487); Hyperphenylalaninemia due to 6-pyruvoyltetrahydropterin synthase deficiency (ptps) (SMP00488); Hyperphenylalaninemia due to dhpr-deficiency (SMP00489); Pterine Biosynthesis (SMP00005); Segawa syndrome (SMP00490); Sepiapterin reductase deficiency (SMP00491); tetrahydrobiopterin biosynthesis

Gene Ontology:
Biological process: cellular amino acid metabolic process; central nervous system development; nitric oxide metabolic process; tetrahydrobiopterin biosynthetic process; regulation of nitric-oxide synthase activity
Cellular component: cytosol; mitochondrion
Function: ion binding; cation binding; metal ion binding; binding; catalytic activity; lyase activity; carbon-oxygen lyase activity; carbon-oxygen lyase activity, acting on phosphates; 6-pyruvoyltetrahydropterin synthase activity
Molecular function: metal ion binding; 6-pyruvoyltetrahydropterin synthase activity
Process: metabolic process; biosynthetic process; cellular biosynthetic process; heterocycle biosynthetic process; pteridine and derivative biosynthetic process; tetrahydrobiopterin biosynthetic process

References:
PMID 15489334, PMID 18669648, PMID 1282802, PMID 8216273, PMID 7698774, PMID 8841415, PMID 10531334, PMID 9222755, PMID 8178819, PMID 7493990, PMID 8707300, PMID 9222757, PMID 9159737, PMID 9450907, PMID 10585341, PMID 10220141, PMID 10874306, PMID 11388593